pathway: N-Glycan biosynthesis

ModelSEED model template for archaea, version 6. Each reaction is followed by the functional roles that bring it into a model.

H2O + Dolichyl phosphate => Phosphate + H+ + Dolichol (rxn05912; conditional)
CTP + Dolichol => CDP + Dolichyl phosphate (rxn05920; conditional)
GDP-mannose + Dolichyl phosphate <=> GDP + Dolichyl phosphate D-mannose (rxn05918; conditional)